Organism: Roseiflexus sp. (strain RS-1)

Sub-pathway: UDP from UMP (UMPK route)
Step 1 of 1: Uridylate kinase, gene pyrH (RoseRS_2017), UniProt A5UUV0, EC 2.7.4.22
  UMP + ATP = UDP + ADP [RHEA:24400]
  Regulation: Inhibited by UTP.
  Location: Cytoplasm
  Function: Catalyzes the reversible phosphorylation of UMP to UDP.
  Evidence for the pathway: by sequence model

Sub-pathway: CTP from UDP
Step 2 of 2: CTP synthase, gene pyrG (RoseRS_3115), UniProt A5UXX5, EC 6.3.4.2
  UTP + L-glutamine + ATP + H2O = CTP + L-glutamate + ADP + phosphate + 2 H(+) [RHEA:26426]
  L-glutamine + H2O = L-glutamate + NH4(+) [RHEA:15889]
  UTP + NH4(+) + ATP = CTP + ADP + phosphate + 2 H(+) [RHEA:16597]
  Regulation: Allosterically activated by GTP, when glutamine is the substrate; GTP has no effect on the reaction when ammonia is the substrate. The allosteric effector GTP functions by stabilizing the protein conformation that binds the tetrahedral intermediate(s) formed during glutamine hydrolysis. Inhibited by the product CTP, via allosteric rather than competitive inhibition.
  Function: Catalyzes the ATP-dependent amination of UTP to CTP with either L-glutamine or ammonia as the source of nitrogen. Regulates intracellular CTP levels through interactions with the four ribonucleotide triphosphates.
  Evidence for the pathway: by sequence model

Pathway: CTP biosynthesis via de novo pathway (pyrimidine metabolism) in Roseiflexus sp. (strain RS-1).
